3 reactions in ModelSEED biochemistry, ordered through shared intermediates.

1. thiamine-phosphate diphosphorylase (rxn23042): 2 H+ + 4-Amino-2-methyl-5-diphosphomethylpyrimidine + 2-(2-Carboxy-4-methylthiazol-5-yl)ethyl phosphate => CO2 + PPi + Thiamine phosphate. EC 2.5.1.3
2. thiamin monophosphate phosphohydrolase (rxn01539): H2O + Thiamine phosphate => Phosphate + Thiamin. EC 3.1.3.-, 3.1.3.100, 3.1.3.2
3. ATP:thiamine diphosphotransferase (rxn00440): ATP + Thiamin <=> AMP + TPP. EC 2.7.6.2; dG'0 0.8 +/- 0.7 kcal/mol (eQuilibrator)

These steps belong to the MetaCyc pathway thiamine diphosphate biosynthesis III (Staphylococcus).
Classes: Thiamine Diphosphate Biosynthesis; Thiamine Biosynthesis; Vitamin Biosynthesis; Cofactor, Prosthetic Group, Electron Carrier, and Vitamin Biosynthesis
Contains: thiamine salvage III